# proteasome assembly chaperone 2
KEGG ortholog K11876
Symbol: PSMG2, PAC2

## Diseases
Proteasome-associated autoinflammatory syndrome (H02532)

## Functional classification
KEGG Orthology (KO) > Brite Hierarchies > Protein families: genetic information processing > Proteasome
Proteasome > Eukaryotic proteasome > Assembling factors > Assembling chaperones

## Genes in model organisms
Homo sapiens (human): PSMG2
Mus musculus (house mouse): Psmg2
Drosophila melanogaster (fruit fly): CG12321
Arabidopsis thaliana (thale cress): AT3G18940
Rattus norvegicus (rat): Psmg2
Danio rerio (zebrafish): psmg2
Oryza sativa japonica (Japanese rice): 4334232

## References
Le Tallec B et al. 20S proteasome assembly is orchestrated by two distinct pairs of chaperones in yeast and in mammals. Mol Cell 27:660-74 (2007) doi:10.1016/j.molcel.2007.06.025
